# Nr1h4, nuclear receptor subfamily 1, group H, member 4 (Rattus norvegicus)

Lipid-related gene in the LIPID MAPS Proteome Database (LMP012674). Gene ID 60351. UniProt Q62735.

Synonyms: Fxr;
Alternate names: bile acid receptor; farnesol receptor HRR-1; RXR-interacting protein 14; farnesoid X activated receptor; farnesoid X-activated receptor; retinoid X receptor-interacting protein 14;
Map Location: 7q13
Summary: nuclear hormone receptor that is activated by farnesol metabolites [RGD, Feb 2006]
Function: Ligand-activated transcription factor. Receptor for bile acids such as chenodeoxycholic acid, lithocholic acid and deoxycholic acid. Represses the transcription of the cholesterol 7-alpha-hydroxylase gene (CYP7A1) and activates the intestinal bile acid-binding protein (IBABP). Activates the transcription of bile salt export pump ABCB11 by directly recruiting histone methyltransferase CARM1 within its gene locus (By similarity)
Induction: Heterodimer of NR1H4 and RXR activated by farnesol
Ptm: Methylation may increase transactivation of target genes
Similarity: Belongs to the nuclear hormone receptor family. NR1 subfamily
Similarity: Contains 1 nuclear receptor DNA-binding domain
Subcellular Location: Nucleus .
Subunit: Interacts with CARM1 and SMARD1. After activation by agonist binding, interacts with a coactivator, NCOA1 or NCOA2 (By similarity). Heterodimer of NR1H4 and RXR. {ECO:0000250, ECO:0000269 PubMed:7774010}.
KEGG pathways: Bile secretion
Reactome pathways: Bile acid and bile salt metabolism; Biological oxidations; Cytochrome P450 - arranged by substrate type; Endogenous sterols; Fatty acid, triacylglycerol, and ketone body metabolism; Gene Expression; Generic Transcription Pathway; Metabolism; Metabolism of lipids and lipoproteins; Nuclear Receptor transcription pathway; Phase 1 - Functionalization of compounds; PPARA activates gene expression; Recycling of bile acids and salts; Regulation of lipid metabolism by Peroxisome proliferator-activated receptor alpha (PPARalpha); Synthesis of bile acids and bile salts; Synthesis of bile acids and bile salts via 27-hydroxycholesterol; Synthesis of bile acids and bile salts via 7alpha-hydroxycholesterol
GO function: bile acid binding (IPI); bile acid receptor activity (IDA); chenodeoxycholic acid binding (IEA); DNA binding (IDA); peptide binding (IDA); receptor activity (IDA); RNA polymerase II core promoter proximal region sequence-specific DNA binding (IDA); RNA polymerase II core promoter proximal region sequence-specific DNA binding transcription factor activity involved in positive regulation of transcription (IDA); RNA polymerase II distal enhancer sequence-specific DNA binding (IEA); RNA polymerase II distal enhancer sequence-specific DNA binding transcription factor activity (IEA); RNA polymerase II transcription factor binding transcription factor activity involved in positive regulation of transcription (IEA); steroid hormone receptor activity (IDA); thyroid hormone receptor activity (IEA); zinc ion binding (IEA)
GO process: bile acid metabolic process (IDA); cellular response to acid chemical (IEA); cellular response to organonitrogen compound (IEA); digestive tract development (IEP); intracellular bile acid receptor signaling pathway (IEA); negative regulation of bile acid biosynthetic process (IEA); negative regulation of transcription from RNA polymerase II promoter (IMP); positive regulation of ammonia assimilation cycle (IEA); positive regulation of transcription from RNA polymerase II promoter (IDA); regulation of carbohydrate metabolic process (IMP); regulation of urea metabolic process (IEA); response to glucose (IEP); response to lipopolysaccharide (IEP)
GO component: nuclear euchromatin (IEA); nucleus (IDA)
Domains: Nuclear hormone receptor, ligand-binding; Nuclear hormone receptor, ligand-binding, core; Steroid hormone receptor; Thyroid hormone receptor; Zinc finger, NHR/GATA-type; Zinc finger, nuclear hormone receptor-type